RHEA:77231: cytidine 5'-({hydroxy[(S)-2-hydroxypropyl]phosphonoyl}phosphate) + H2O = (S)-2-hydroxypropylphosphonate + CMP + H(+)

Left side:
- cytidine 5'-({hydroxy[(S)-2-hydroxypropyl]phosphonoyl}phosphate) [cytidine 5'-({hydroxy[(S)-2-hydroxypropyl]phosphonoyl}phosphate)(2−)]: CHEBI:142877; formula C12H19N3O11P2, charge -2; SMILES C[C@H](O)CP(=O)([O-])OP(=O)([O-])OC[C@H]1O[C@@H](n2ccc(N)nc2=O)[C@H](O)[C@@H]1O
- H2O [water]: CHEBI:15377; formula H2O, charge 0; SMILES O
Right side:
- (S)-2-hydroxypropylphosphonate: CHEBI:62246; formula C3H8O4P, charge -1; SMILES C[C@H](O)CP(=O)([O-])O
- CMP [cytidine 5'-monophosphate(2−)]: CHEBI:60377; formula C9H12N3O8P, charge -2; SMILES Nc1ccn([C@@H]2O[C@H](COP(=O)([O-])[O-])[C@@H](O)[C@H]2O)c(=O)n1
- H(+) [hydron]: CHEBI:15378; formula H, charge 1; SMILES [H+]
Reaction SMILES (left to right): C[C@H](O)CP(=O)([O-])OP(=O)([O-])OC[C@H]1O[C@@H](N2C=CC(N)=NC2=O)[C@H](O)[C@@H]1O.[H]O[H]>>C[C@H](O)CP(=O)([O-])O.NC1=NC(=O)N([C@@H]2O[C@H](COP(=O)([O-])[O-])[C@@H](O)[C@H]2O)C=C1.[H+]
Status: approved, chemically balanced.
Cross-references: MetaCyc RXN-19877

Enzymes curated in Swiss-Prot (2 proteins, 2 organisms):
- Streptomyces fradiae (Streptomyces roseoflavus): fomD, Cytidylyl-2-hydroxypropylphosphonate hydrolase (D2SNF7; physiological direction left-to-right; experimental; PMID:30010320)
- Streptomyces wedmorensis: fomD, Cytidylyl-2-hydroxypropylphosphonate hydrolase (O83033; physiological direction left-to-right; experimental; PMID:30010320)

Literature: PMID:30010320
